acrophialocinol biosynthetic gene cluster (FunBGCs FBGC00776)

Organism: Acrophialophora levis IBWF127-08

Genes, in cluster order
- acrA (XMD96934.1; 2539 aa, -): polyketide synthase AcrA
- acrB (XMD96933.1; 356 aa, -): trans-acting enoylreductase AcrB
- acrE (XMD96932.1; 601 aa, +): cytochrome P450 monooxygenase AcrE
- acrD (XMD96931.1; 341 aa, +): RTA1 domain-containing protein AcrD
- acrC (XMD96930.1; 1015 aa, -): NRPS-like enzyme AcrC
- acrF (XMD96929.1; 341 aa, +): 2OG-Fe(II)-dependent dioxygenase AcrF
- acrR (XMD96928.1; 528 aa, -): transcription factor AcrR
- acrG (XMD96927.1; 514 aa, -): major facilitator superfamily transporter AcrG

References: PMID 39842789